EC 3.1.1.1: carboxylesterase (BRENDA) (part 18 of 22)
Reaction: a carboxylic ester + H2O = an alcohol + a carboxylate

Amissah, F.; Duverna, R.; Aguilar, B.J.; Poku, R.A.; Lamango, N.S. Polyisoprenylated methylated protein methyl esterase is both sensitive to curcumin and overexpressed in colorectal cancer: implications for chemoprevention and treatment (2013), BioMed Res. Int., 2013, 416534.
Organisms: Homo sapiens
Natural substrates and products: polyisoprenylated methylated protein + H2O -> ?
Substrates and products: N-(4-nitrobenzoyl)-S-trans,trans-farnesyl-L-cysteine methyl ester + H2O -> ? (specific enzyme substrate)
Inhibitors (-): curcumin (reversible inhibition)
Ki: 0.0003 mM for curcumin (pH 7.4, 37°C)
IC50: 0.0124 mM for curcumin (pH 7.4, 37°C)
KM: Michaelis-Menten kinetics analysis, overview; 0.0236 mM for N-(4-nitrobenzoyl)-S-trans,trans-farnesyl-L-cysteine methyl ester (pH 7.4, 37°C, in absence of curcumin); 0.0853 mM for N-(4-nitrobenzoyl)-S-trans,trans-farnesyl-L-cysteine methyl ester (pH 7.4, 37°C, in presence of curcumin)
Function: malfunction (enzyme inhibition induces cancer cell death, enzyme inhibition by curcumin reduces colorectal cancer cell viability); metabolism (key enzyme in the polyisoprenylation pathway)
Source tissue: Caco-2 cell; colon; colorectal cancer cell (enzyme overexpression)
pH optimum: 7.4 (assay at)
Temperature optimum: 37 °C (assay at)
Application: pharmacology (enzyme overexpression in colorectal cancer and cancer cell death stemming from its inhibition is an indication of its possible role in cancer progression and a target for chemopreventive agents)
Names used: PMPMEase; polyisoprenylated methylated protein methyl esterase

Xie, Z.; Xu, B.; Ding, J.; Liu, L.; Zhang, X.; Li, J.; Huang, Z. Heterologous expression and characterization of a malathion-hydrolyzing carboxylesterase from a thermophilic bacterium, Alicyclobacillus tengchongensis (2013), Biotechnol. Lett., 35, 1283-1289.
Organisms: Alicyclobacillus tengchongensis, Alicyclobacillus tengchongensis D-1
Protein: S4TYB2 [Alicyclobacillus tengchongensis, Alicyclobacillus tengchongensis D-1]
Natural substrates and products: malathion + H2O -> ? (i.e. S-(1,2-dicarbethoxyethyl)-O,O-dimethyldithiophosphate) [Alicyclobacillus tengchongensis, Alicyclobacillus tengchongensis D-1]
Substrates and products: 2-naphthyl acetate + H2O -> 2-naphthol + acetate [Alicyclobacillus tengchongensis, Alicyclobacillus tengchongensis D-1]
Metals and ions: Mg2+ (activates at 1 mM) [Alicyclobacillus tengchongensis]; Pb2+ (activates at 1 mM) [Alicyclobacillus tengchongensis]
Activators (+): the addition of 1% (v/v) acetone and 1% (v/v) ethanol has little effect on enzyme activity [Alicyclobacillus tengchongensis]
Inhibitors (-): Ag+ (strong inhibition at 1 mM) [Alicyclobacillus tengchongensis]; Cu2+ (strong inhibition at 1 mM) [Alicyclobacillus tengchongensis]; Hg2+ (strong inhibition at 1 mM) [Alicyclobacillus tengchongensis]; SDS (strong inhibition at 1% (v/v)) [Alicyclobacillus tengchongensis]; Zn2+ (strong inhibition at 1 mM) [Alicyclobacillus tengchongensis]
KM: 1 mM for 2-naphthyl acetate (at pH 7.0 and 25°C) [Alicyclobacillus tengchongensis]
Subunits: x * 58000, SDS-PAGE [Alicyclobacillus tengchongensis]; x * 57820, calculated from amino acid sequence [Alicyclobacillus tengchongensis]
Molecular weight: 57820 Da (x * 57820, calculated from amino acid sequence) [Alicyclobacillus tengchongensis]; 58000 Da (x * 58000, SDS-PAGE) [Alicyclobacillus tengchongensis]
pH optimum: 7 [Alicyclobacillus tengchongensis]
pH range: 5.5-7.3 (more than 50% activity between pH 5.5 and 7.3) [Alicyclobacillus tengchongensis]
Temperature optimum: 60 °C [Alicyclobacillus tengchongensis]
Temperature range: 30-70 °C (more than 50% activity between 30 and 70°C) [Alicyclobacillus tengchongensis]
pI: 4.5 (calculated from amino acid sequence) [Alicyclobacillus tengchongensis]
pH stability: 5.4-8.9 (the enzyme remains stable at pH 7.0 for 50 min and loses 20% and all of its activity after 50 min at pH 8.0 and 5.4, respectively) [Alicyclobacillus tengchongensis]
Thermal stability: 25 °C (the enzyme remains stable at 25°C for 50 min and loses about 25% and 65% of its activity after 50 min at 37°C and 60°C, respectively) [Alicyclobacillus tengchongensis]
Cloning: expressed in Escherichia coli BL21(DE3) cells [Alicyclobacillus tengchongensis]
Purification: Ni2+-NTA agarose column chromatography [Alicyclobacillus tengchongensis]
Names used: D1CarE5 [Alicyclobacillus tengchongensis]

Wei, Y.; Peng, A.Y.; Huang, J. Inhibition of porcine liver carboxylesterase by phosphorylated flavonoids (2013), Chem. Biol. Interact., 204, 75-79.
Organisms: Sus scrofa
Substrates and products: 4-nitrophenyl acetate + H2O -> 4-nitrophenol + acetate
Inhibitors (-): 2-(3,4-dihydroxyphenyl)-3,5,7-trihydroxy-4H-chromen-4-one; 2-(3,4-dihydroxyphenyl)-5,7-dihydroxy-4H-chromen-4-one; 2-[3,4-bis[(diethoxyphosphoryl)oxy]phenyl]-4-oxo-4H-chromene-3,5,7-triyl hexaethyl tris(phosphate); 2-[3,4-bis[(diethoxyphosphoryl)oxy]phenyl]-4-oxo-4H-chromene-5,7-diyl tetraethyl bis(phosphate); 2-[3-[(diethoxyphosphoryl)oxy]-4-methoxyphenyl]-4-oxo-3,4-dihydro-2H-chromene-5,7-diyl tetraethyl bis(phosphate); 2-[4-[(diethoxyphosphoryl)oxy]phenyl]-4-oxo-4H-chromene-5,7-diyl tetraethyl bis(phosphate); 3-[4-[(diethoxyphosphoryl)oxy]phenyl]-4-oxo-4H-chromene-5,7-diyl tetraethyl bis(phosphate); 4-[7-[(diethoxyphosphoryl)oxy]-4-oxo-4H-chromen-3-yl]phenyl diethyl phosphate; 4-[7-[(diethoxyphosphoryl)oxy]-5-hydroxy-4-oxo-4H-chromen-2-yl]benzene-1,2-diyl tetraethyl bis(phosphate); 4-[7-[(diethoxyphosphoryl)oxy]-5-hydroxy-4-oxo-4H-chromen-2-yl]phenyl diethyl phosphate; 4-[7-[(diethoxyphosphoryl)oxy]-5-hydroxy-4-oxo-4H-chromen-3-yl]phenyl diethyl phosphate; 4-[7-[(dimethoxyphosphoryl)oxy]-5-hydroxy-4-oxo-4H-chromen-2-yl]phenyl dimethyl phosphate; 5,7-dihydroxy-2-(4-hydroxyphenyl)-4H-chromen-4-one; 5-hydroxy-4-oxo-2-phenyl-4H-chromen-7-yl dimethyl phosphate; diethyl 4-oxo-2-phenyl-4H-chromen-6-yl phosphate; diethyl 4-oxo-2-phenyl-4H-chromen-7-yl phosphate; diethyl 5-hydroxy-3-(4-hydroxyphenyl)-4-oxo-4H-chromen-7-yl phosphate; diethyl 5-hydroxy-4-oxo-2-phenyl-4H-chromen-7-yl phosphate; diethyl 7-hydroxy-4-oxo-2-phenyl-4H-chromen-5-yl phosphate; dimethyl 4-oxo-2-phenyl-4H-chromen-6-yl phosphate; dimethyl 4-oxo-2-phenyl-4H-chromen-7-yl phosphate; tetraethyl 4-oxo-2-phenyl-4H-chromene-5,7-diyl bis(phosphate); tetraethyl 5-hydroxy-4-oxo-2-phenyl-4H-chromene-6,7-diyl bis(phosphate)
IC50: 0.00000158 mM for 4-[7-[(diethoxyphosphoryl)oxy]-5-hydroxy-4-oxo-4H-chromen-3-yl]phenyl diethyl phosphate (in 0.1 M sodium phosphate buffer, pH 7.0, at 30°C); 0.00000179 mM for diethyl 5-hydroxy-4-oxo-2-phenyl-4H-chromen-7-yl phosphate (in 0.1 M sodium phosphate buffer, pH 7.0, at 30°C); 0.00000249 mM for 4-[7-[(diethoxyphosphoryl)oxy]-5-hydroxy-4-oxo-4H-chromen-2-yl]phenyl diethyl phosphate (in 0.1 M sodium phosphate buffer, pH 7.0, at 30°C); 0.00000372 mM for 3-[4-[(diethoxyphosphoryl)oxy]phenyl]-4-oxo-4H-chromene-5,7-diyl tetraethyl bis(phosphate) (in 0.1 M sodium phosphate buffer, pH 7.0, at 30°C); 0.00000454 mM for 4-[7-[(diethoxyphosphoryl)oxy]-4-oxo-4H-chromen-3-yl]phenyl diethyl phosphate (in 0.1 M sodium phosphate buffer, pH 7.0, at 30°C); 0.00000893 mM for 2-[3,4-bis[(diethoxyphosphoryl)oxy]phenyl]-4-oxo-4H-chromene-5,7-diyl tetraethyl bis(phosphate) (in 0.1 M sodium phosphate buffer, pH 7.0, at 30°C); 0.0000158 mM for 2-[4-[(diethoxyphosphoryl)oxy]phenyl]-4-oxo-4H-chromene-5,7-diyl tetraethyl bis(phosphate) (in 0.1 M sodium phosphate buffer, pH 7.0, at 30°C); 0.0000194 mM for 2-[3-[(diethoxyphosphoryl)oxy]-4-methoxyphenyl]-4-oxo-3,4-dihydro-2H-chromene-5,7-diyl tetraethyl bis(phosphate) (in 0.1 M sodium phosphate buffer, pH 7.0, at 30°C); 0.0000217 mM for tetraethyl 4-oxo-2-phenyl-4H-chromene-5,7-diyl bis(phosphate) (in 0.1 M sodium phosphate buffer, pH 7.0, at 30°C); 0.000024 mM for 4-[7-[(diethoxyphosphoryl)oxy]-5-hydroxy-4-oxo-4H-chromen-2-yl]benzene-1,2-diyl tetraethyl bis(phosphate) (in 0.1 M sodium phosphate buffer, pH 7.0, at 30°C); 0.0000255 mM for 5-hydroxy-4-oxo-2-phenyl-4H-chromen-7-yl dimethyl phosphate (in 0.1 M sodium phosphate buffer, pH 7.0, at 30°C); 0.0000323 mM for tetraethyl 5-hydroxy-4-oxo-2-phenyl-4H-chromene-6,7-diyl bis(phosphate) (in 0.1 M sodium phosphate buffer, pH 7.0, at 30°C); 0.0000662 mM for 2-[3,4-bis[(diethoxyphosphoryl)oxy]phenyl]-4-oxo-4H-chromene-3,5,7-triyl hexaethyl tris(phosphate) (in 0.1 M sodium phosphate buffer, pH 7.0, at 30°C); 0.00025 mM for diethyl 4-oxo-2-phenyl-4H-chromen-6-yl phosphate (in 0.1 M sodium phosphate buffer, pH 7.0, at 30°C); 0.00033 mM for diethyl 7-hydroxy-4-oxo-2-phenyl-4H-chromen-5-yl phosphate (in 0.1 M sodium phosphate buffer, pH 7.0, at 30°C); 0.00036 mM for 4-[7-[(dimethoxyphosphoryl)oxy]-5-hydroxy-4-oxo-4H-chromen-2-yl]phenyl dimethyl phosphate (in 0.1 M sodium phosphate buffer, pH 7.0, at 30°C); 0.00056 mM for dimethyl 4-oxo-2-phenyl-4H-chromen-7-yl phosphate (in 0.1 M sodium phosphate buffer, pH 7.0, at 30°C); 0.00392 mM for diethyl 4-oxo-2-phenyl-4H-chromen-7-yl phosphate (in 0.1 M sodium phosphate buffer, pH 7.0, at 30°C); 0.00487 mM for 2-(3,4-dihydroxyphenyl)-3,5,7-trihydroxy-4H-chromen-4-one (in 0.1 M sodium phosphate buffer, pH 7.0, at 30°C); 0.00745 mM for dimethyl 4-oxo-2-phenyl-4H-chromen-6-yl phosphate (in 0.1 M sodium phosphate buffer, pH 7.0, at 30°C); 0.022 mM for 5,7-dihydroxy-2-(4-hydroxyphenyl)-4H-chromen-4-one (in 0.1 M sodium phosphate buffer, pH 7.0, at 30°C); 0.0415 mM for diethyl 5-hydroxy-3-(4-hydroxyphenyl)-4-oxo-4H-chromen-7-yl phosphate (in 0.1 M sodium phosphate buffer, pH 7.0, at 30°C); 0.0474 mM for 2-(3,4-dihydroxyphenyl)-5,7-dihydroxy-4H-chromen-4-one (in 0.1 M sodium phosphate buffer, pH 7.0, at 30°C)
Source tissue: liver
Names used: CaE; carboxylesterase 1; CES; Est1

Thomsen, R.; Rasmussen, H.B.; Linnet, K.; Linnet, K. In vitro drug metabolism by human carboxylesterase 1: focus on angiotensin-converting enzyme inhibitors (2014), Drug Metab. Dispos., 42, 126-133.
Organisms: Homo sapiens
Substrates and products: 4-nitrophenyl acetate + H2O -> 4-nitrophenol + acetate; enalapril + H2O -> ?; ramipril + H2O -> ?; trandolapril + H2O -> ?
Inhibitors (-): (2R)-2-(3,4-dimethoxyphenyl)-5-{[2-(3,4-dimethoxyphenyl)ethyl](methyl)amino}-2-(propan-2-yl)pentanenitrile (about 30% residual activity at 0.1 mM); amlodipine (about 40% residual activity at 0.1 mM); atorvastatin (about 45% residual activity at 0.1 mM); bendroflumethiazide (about 70% residual activity at 0.1 mM); bisoprolol (about 90% residual activity at 0.1 mM); carvedilol (about 17% residual activity at 0.1 mM); clopidogrel (about 15% residual activity at 0.1 mM); diltiazem (about 23% residual activity at 0.1 mM); eplerenone (about 80% residual activity at 0.1 mM); Furosemide (about 78% residual activity at 0.1 mM); irbesartan (about 75% residual activity at 0.1 mM); isradipine (about 18% residual activity at 0.1 mM); lercanidipine (about 78% residual activity at 0.1 mM); not inhibited by 0.1 mM dabigatran exilate, dabigatran, pindolol, labetalol, propranolol, metoprolol, sotalol, and azathioprine; nimodipine (about 70% residual activity at 0.1 mM); simvastatin (complete inhibition at 0.1 mM); sirolimus (about 90% residual activity at 0.1 mM); spironolactone (about 70% residual activity at 0.1 mM); tacrolimus (about 28% residual activity at 0.1 mM); valsartan (about 90% residual activity at 0.1 mM)
KM: 0.901 mM for ramipril (in 100 mM phosphate buffer at 37°C, pH not specified in the publication); 1.721 mM for trandolapril (in 100 mM phosphate buffer at 37°C, pH not specified in the publication); 1.734 mM for enalapril (in 100 mM phosphate buffer at 37°C, pH not specified in the publication)
Function: metabolism (carboxylesterase 1 plays a role in the metabolism of several drugs used in the treatment of common conditions, including hypertension, congestive heart failure, and diabetes mellitus)
Localisation: microsome
Source tissue: liver
Names used: carboxylesterase 1; CES1

Golyshina, O.V.; Golyshin, P.N.; Timmis, K.N.; Ferrer, M. The 'pH optimum anomaly' of intracellular enzymes of Ferroplasma acidiphilum (2006), Environ. Microbiol., 8, 416-425.
Organisms: Ferroplasma acidiphilum
Protein: est (Q2PCE5)
Substrates and products: 4-nitrophenyl acetate + H2O -> 4-nitrophenol + acetate; 4-nitrophenyl butyrate + H2O -> 4-nitrophenol + butyrate; 4-nitrophenyl hexanoate + H2O -> 4-nitrophenol + hexanoate; 4-nitrophenyl propionate + H2O -> 4-nitrophenol + propionate; no activity with triolein; triacetin + H2O -> ?; tributyrin + H2O -> ?; tripropionin + H2O -> ?
KM: 0.45 mM for 4-nitrophenyl propionate (pH 2.0, 50°C); 0.47 mM for 4-nitrophenyl acetate (pH 2.0, 50°C); 0.6 mM for 4-nitrophenyl butyrate (pH 2.0, 50°C); 2.2 mM for Triacetin (pH 2.0, 50°C); 3.5 mM for tripropionin (pH 2.0, 50°C); 3.9 mM for 4-nitrophenyl hexanoate (pH 2.0, 50°C); 7.4 mM for tributyrin (pH 2.0, 50°C)
kcat: 2 s-1 for 4-nitrophenyl hexanoate (pH 2.0, 50°C); 10 s-1 for 4-nitrophenyl butyrate (pH 2.0, 50°C); 23 s-1 for tributyrin (pH 2.0, 50°C); 25 s-1 for 4-nitrophenyl acetate (pH 2.0, 50°C); 29 s-1 for 4-nitrophenyl propionate (pH 2.0, 50°C); 44 s-1 for tripropionin (pH 2.0, 50°C); 47 s-1 for Triacetin (pH 2.0, 50°C)
kcat/KM: 0.6 mM-1 s-1 for 4-nitrophenyl hexanoate (pH 2.0, 50°C); 3.1 mM-1 s-1 for tributyrin (pH 2.0, 50°C); 12.7 mM-1 s-1 for tripropionin (pH 2.0, 50°C); 16.7 mM-1 s-1 for 4-nitrophenyl butyrate (pH 2.0, 50°C); 21.3 mM-1 s-1 for Triacetin (pH 2.0, 50°C); 53 mM-1 s-1 for 4-nitrophenyl acetate (pH 2.0, 50°C); 64.2 mM-1 s-1 for 4-nitrophenyl propionate (pH 2.0, 50°C)
Localisation: membrane
Subunits: monomer (1 * 36000, SDS-PAGE); monomer (1 * 34734, calculated from sequence)
Molecular weight: 34734 Da (1 * 34734, calculated from sequence); 35000 Da (non-denasturing PAGE); 36000 Da (1 * 36000, SDS-PAGE)
pH optimum: 1.5
pH range: 1-3 (pH 1.0: about 70% of maximal activity, pH 3.0: about 65% of maximal activity)
Temperature optimum: 50 °C (pH 1.0-2.5, hydrolysis of 4-nitrophenol propionate)
pI: 5.91 (calculated from sequence)
Thermal stability: 50 °C (pH 1.7-2.0, half-life: 48 min)
Cloning: expression in Escherichia coli
Purification: purified from both Escherichia coli and Ferroplasma acidiphilum
Names used: EStFa

Ayuk-Takem, L.; Amissah, F.; Aguilar, B.J.; Lamango, N.S. Inhibition of polyisoprenylated methylated protein methyl esterase by synthetic musks induces cell degeneration (2014), Environ. Toxicol., 29, 466-477.
Organisms: Homo sapiens, Sus scrofa
Substrates and products: N-(4-nitrobenzoyl)-S-trans,trans-farnesyl-L-cysteine methyl ester + H2O -> ? (specific enzyme substrate) [Homo sapiens, Sus scrofa]
Inhibitors (-): Galaxolide (synthetic fragrance Galaxolide induces human cancer cell degeneration with a EC50 value of 0.026 mM in neuroblastoma SH-SY5Y cells and 0.058 mM in lung cancer A549 cells) [Homo sapiens]; Galaxolide (synthetic fragrance Galaxolide) [Sus scrofa]; inhibitor docking study, overview [Homo sapiens, Sus scrofa]; Tonalide (synthetic fragrance Tonalide induces human cancer cell degeneration with a EC50 value of 0.098 mM in neuroblastoma SH-SY5Y cells and 0.014 mM in lung cancer A549 cells) [Homo sapiens]; Tonalide (synthetic fragrance Tonalide) [Sus scrofa]
Ki: 0.011 mM for Galaxolide (pH 7.4, 37°C) [Sus scrofa]; 0.014 mM for Tonalide (pH 7.4, 37°C) [Sus scrofa]
Function: malfunction (neurotoxicity of synthetic fragrances may be associated with their inhibition of the enzyme) [Homo sapiens]
Source tissue: A-549 cell [Homo sapiens]; liver [Sus scrofa]; lung cancer cell [Homo sapiens]; neuroblastoma cell [Homo sapiens]; SH-SY5Y cell [Homo sapiens]
pH optimum: 7.4 (assay at) [Homo sapiens, Sus scrofa]
Temperature optimum: 37 °C (assay at) [Homo sapiens, Sus scrofa]
Names used: PMPMEase [Homo sapiens, Sus scrofa]; polyisoprenylated methylated protein methyl esterase [Homo sapiens, Sus scrofa]

Coppin, C.W.; Jackson, C.J.; Sutherland, T.; Hart, P.J.; Devonshire, A.L.; Russell, R.J.; Oakeshott, J.G. Testing the evolvability of an insect carboxylesterase for the detoxification of synthetic pyrethroid insecticides (2012), Insect Biochem. Mol. Biol., 42, 343-352.
Organisms: Lucilia cuprina
Protein: LcaE7 (Q25252)
Substrates and products: (R)-cyano(6-methoxynaphthalen-2-yl)methyl (1R,3R)-3-(2,2-dichloroethenyl)-2,2-dimethylcyclopropanecarboxylate + H2O -> (1R,3R)-3-(2,2-dichloroethenyl)-2,2-dimethylcyclopropanecarboxylate + (2R)-hydroxy(6-methoxynaphthalen-2-yl)ethanenitrile; (R)-cyano(6-methoxynaphthalen-2-yl)methyl (1R,3S)-3-(2,2-dichloroethenyl)-2,2-dimethylcyclopropanecarboxylate + H2O -> (1S,2S,3S)-2-(2,2-dichloroethenyl)-3-methylcyclopropanecarboxylate + (2R)-hydroxy(6-methoxynaphthalen-2-yl)ethanenitrile; (R)-cyano(6-methoxynaphthalen-2-yl)methyl (1S,3R)-3-(2,2-dichloroethenyl)-2,2-dimethylcyclopropanecarboxylate + H2O -> (1S,3R)-3-(2,2-dichloroethenyl)-2,2-dimethylcyclopropanecarboxylate + (2S)-hydroxy(6-methoxynaphthalen-2-yl)ethanenitrile; (R)-cyano(6-methoxynaphthalen-2-yl)methyl (1S,3S)-3-(2,2-dichloroethenyl)-2,2-dimethylcyclopropanecarboxylate + H2O -> (1S,3S)-3-(2,2-dichloroethenyl)-2,2-dimethylcyclopropanecarboxylate + (2S)-hydroxy(6-methoxynaphthalen-2-yl)ethanenitrile; (R)-cyano(6-methoxynaphthalen-2-yl)methyl (2R)-2-(4-chlorophenyl)-3-methylbutanoate + H2O -> (2R)-2-(4-chlorophenyl)-3-methylbutanoic acid + (2R)-hydroxy(6-methoxynaphthalen-2-yl)ethanenitrile; (R)-cyano(6-methoxynaphthalen-2-yl)methyl (2S)-2-(4-chlorophenyl)-3-methylbutanoate + H2O -> (2S)-2-(4-chlorophenyl)-3-methylbutanoic acid + (2R)-hydroxy(6-methoxynaphthalen-2-yl)ethanenitrile; (S)-cyano(6-methoxynaphthalen-2-yl)methyl (1R,3R)-3-(2,2-dichloroethenyl)-2,2-dimethylcyclopropanecarboxylate + H2O -> (1R,3R)-3-(2,2-dichloroethenyl)-2,2-dimethylcyclopropanecarboxylate + (2S)-hydroxy(6-methoxynaphthalen-2-yl)ethanenitrile; (S)-cyano(6-methoxynaphthalen-2-yl)methyl (1S,3R)-3-(2,2-dichloroethenyl)-2,2-dimethylcyclopropanecarboxylate + H2O -> (1S,3R)-3-(2,2-dichloroethenyl)-2,2-dimethylcyclopropanecarboxylate + (2S)-hydroxy(6-methoxynaphthalen-2-yl)ethanenitrile; (S)-cyano(6-methoxynaphthalen-2-yl)methyl (1S,3S)-3-(2,2-dichloroethenyl)-2,2-dimethylcyclopropanecarboxylate + H2O -> (1S,3S)-3-(2,2-dichloroethenyl)-2,2-dimethylcyclopropanecarboxylate + (2S)-hydroxy(6-methoxynaphthalen-2-yl)ethanenitrile; (S)-cyano(6-methoxynaphthalen-2-yl)methyl (2R)-2-(4-chlorophenyl)-3-methylbutanoate + H2O -> (2R)-2-(4-chlorophenyl)-3-methylbutanoic acid + (2S)-hydroxy(6-methoxynaphthalen-2-yl)ethanenitrile; (S)-cyano(6-methoxynaphthalen-2-yl)methyl (2S)-2-(4-chlorophenyl)-3-methylbutanoate + H2O -> (2S)-2-(4-chlorophenyl)-3-methylbutanoic acid + (2S)-hydroxy(6-methoxynaphthalen-2-yl)ethanenitrile; deltamethrin + H2O -> 3-phenoxybenzaldehyde + (1R,3R)-3-(2,2-dibromoethenyl)-2,2-dimethylcyclopropanecarboxylate + cyanide
Inhibitors (-): 1(R)-cis-alpha(S) deltamethrin
Variants: W251L/D449G (the mutant shows a loss of activity for most substrates); W251L/D473N (the mutant shows a loss of activity for most substrates); W251L/I140F (the mutant shows a loss of activity for most substrates); W251L/I459N (the mutant shows a loss of activity for most substrates); W251L/R458C (the mutant shows a loss of activity for most substrates); W251L/R461H (the mutant shows a loss of activity for most substrates); W251L/R461S (the mutations result in improved activity); W251L/S462I (the mutant shows a loss of activity for most substrates)
Cloning: expressed in Escherichia coli JM109 and BL21 (DE3) cells
Names used: E3 carboxylesterase

He, P.; Zhang, Y.N.; Li, Z.Q.; Yang, K.; Zhu, J.Y.; Liu, S.J.; Dong, S.L. An antennae-enriched carboxylesterase from Spodoptera exigua displays degradation activity in both plant volatiles and female sex pheromones (2014), Insect Mol. Biol., 23, 475-486.
Organisms: Spodoptera exigua
Substrates and products: (E)-2-hexenyl acetate + H2O -> (E)-2-hexenol + acetate; (Z)-3-hexenyl acetate + H2O -> (Z)-3-hexenol + acetate; (Z)-3-hexenyl butyrate + H2O -> (Z)-3-hexenol + butyrate; geranyl acetate + H2O -> geraniol + acetate; heptyl acetate + H2O -> heptanol + acetate; hexyl acetate + H2O -> hexanol + acetate; nonyl acetate + H2O -> nonanol + acetate; pentyl acetate + H2O -> pentanol + acetate
Function: physiological function (the enzyme has high degrading activity to host plant volatiles and may also play a role in the degradation of sex pheromone components)
Expression: up-regulated (mRNA expression peaks at 3 days after moth eclosion)
Localisation: extracellular
Source tissue: antenna
pH optimum: 6.5
Cloning: expressed in High Five cells of Trichoplusia ni
Purification: Ni-NTA agarose column chromatography
Names used: carboxyl/cholinesterase; ICXE14

Shao, H.; Xu, L.; Yan, Y. Biochemical characterization of a carboxylesterase from the archaeon Pyrobaculum sp. 1860 and a rational explanation of its substrate specificity and thermostability (2014), Int. J. Mol. Sci., 15, 16885-16910.
Organisms: Pyrobaculum sp., Pyrobaculum sp. 1860
Protein: P186_1588 (G7VG08) [Pyrobaculum sp., Pyrobaculum sp. 1860]
Substrates and products: 4-nitrophenyl acetate + H2O -> 4-nitrophenol + acetate [Pyrobaculum sp., Pyrobaculum sp. 1860]; 4-nitrophenyl butyrate + H2O -> 4-nitrophenol + butyrate [Pyrobaculum sp., Pyrobaculum sp. 1860]; 4-nitrophenyl decanoate + H2O -> 4-nitrophenol + decanoate [Pyrobaculum sp., Pyrobaculum sp. 1860]; 4-nitrophenyl octanoate + H2O -> 4-nitrophenol + octanoate [Pyrobaculum sp., Pyrobaculum sp. 1860]
Metals and ions: acetone (15% or 30% v/v, 1.2fold activation) [Pyrobaculum sp.]; acetonitrile (15% v/v, 1.8fold activation. 30% v/v, 32% loss of activity) [Pyrobaculum sp.]; Ca2+ (10 mM, 10 mM, 1.1fold activation) [Pyrobaculum sp.]; CTAB (0.1% v/v, 1.4fold activation. 1% v/v, 1.8fold activation) [Pyrobaculum sp.]; ethanol (15% v/v, 1.7fold activation. 30% v/v, 18% loss of activity) [Pyrobaculum sp.]; Isopropanol (15% v/v, 1.4fold activation. 30% v/v, 21% loss of activity) [Pyrobaculum sp.]; K+ (10 mM, 1.2fold activation) [Pyrobaculum sp.]; methanol (15% v/v, 1.4fold activation. 30% v/v, 1.7fold activation) [Pyrobaculum sp.]; Mg2+ (10 mM, 1.2fold activation) [Pyrobaculum sp.]; Na+ (10 mM, 1.1fold activation) [Pyrobaculum sp.]; Triton X-100 (0.1% v/v, 1.3fold activation. 1% v/v, 31% loss of activity) [Pyrobaculum sp.]
Inhibitors (-): acetonitrile (15% v/v, 1.8fold activation. 30% v/v, 32% loss of activity) [Pyrobaculum sp.]; Co2+ (1 mM, 5% inhibition. 10 mM, 27% inhibition) [Pyrobaculum sp.]; Cu2+ (1 mM, 15% inhibition. 10 mM, 95% inhibition) [Pyrobaculum sp.]; DMSO (30% v/v, 22% loss of activity) [Pyrobaculum sp.]; ethanol (15% v/v, 1.7fold activation. 30% v/v, 18% loss of activity) [Pyrobaculum sp.]; Isopropanol (15% v/v, 1.4fold activation. 30% v/v, 21% loss of activity) [Pyrobaculum sp.]; Mg2+ (1 mM, 5% loss of activity) [Pyrobaculum sp.]; Mn2+ (1 mM; 10 mM, 12% loss of activity) [Pyrobaculum sp.]; PMSF (1 mM, 28% loss of activity) [Pyrobaculum sp.]; SDS (0.1% v/v, 17% loss of activity. 1% v/v, 68% loss of activity) [Pyrobaculum sp.]; Tween-20 (0.1% v/v, 16% loss of activity. 1% v/v, 33% loss of activity) [Pyrobaculum sp.]; Zn2+ (1 mM, 8% inhibition. 10 mM, 49% inhibition) [Pyrobaculum sp.]
KM: 0.35 mM for 4-nitrophenyl acetate (pH 8.0, 80°C) [Pyrobaculum sp.]; 1.27 mM for 4-nitrophenyl butyrate (pH 8.0, 80°C) [Pyrobaculum sp.]; 2.64 mM for 4-nitrophenyl octanoate (pH 8.0, 80°C) [Pyrobaculum sp.]; 4.99 mM for 4-nitrophenyl decanoate (pH 8.0, 80°C) [Pyrobaculum sp.]
kcat: 6.19 s-1 for 4-nitrophenyl decanoate (pH 8.0, 80°C) [Pyrobaculum sp.]; 6.36 s-1 for 4-nitrophenyl octanoate (pH 8.0, 80°C) [Pyrobaculum sp.]; 9.12 s-1 for 4-nitrophenyl butyrate (pH 8.0, 80°C) [Pyrobaculum sp.]; 11.65 s-1 for 4-nitrophenyl acetate (pH 8.0, 80°C) [Pyrobaculum sp.]
kcat/KM: 1.24 mM-1 s-1 for 4-nitrophenyl decanoate (pH 8.0, 80°C) [Pyrobaculum sp.]; 2.41 mM-1 s-1 for 4-nitrophenyl octanoate (pH 8.0, 80°C) [Pyrobaculum sp.]; 7.18 mM-1 s-1 for 4-nitrophenyl butyrate (pH 8.0, 80°C) [Pyrobaculum sp.]; 33.29 mM-1 s-1 for 4-nitrophenyl acetate (pH 8.0, 80°C) [Pyrobaculum sp.]
Molecular weight: 21130 Da (calculated from sequence) [Pyrobaculum sp.]
pH optimum: 9 [Pyrobaculum sp.]
pH range: 7-10 (pH 7.0: about 50% of maxiomal activity, pH 10.0: about 60% of maximal activity) [Pyrobaculum sp.]
Temperature optimum: 80 °C [Pyrobaculum sp.]
Temperature range: 40-90 °C (40°C: about 50% of maximal activity, 90°C: 80% of maximal activity) [Pyrobaculum sp.]
pI: 6.3 (calculated) [Pyrobaculum sp.]
Thermal stability: circular dichroism results indicated that rP186_1588 shows slight structure alteration from 60 to 90 °C. Comparative molecular simulations at different temperatures (27°C, 80°C, 100°C and 200°C) reveal that its thermostability is associated with its conformational rigidity [Pyrobaculum sp.]; 90 °C (6 h, the enzyme retains 70% of relative activity) [Pyrobaculum sp.]
Cloning: functionally expressed in Escherichia coli as His-tagged protein [Pyrobaculum sp.]
Names used: P186_1588 [Pyrobaculum sp.]

Ohara, K.; Unno, H.; Oshima, Y.; Hosoya, M.; Fujino, N.; Hirooka, K.; Takahashi, S.; Yamashita, S.; Kusunoki, M.; Nakayama, T. Structural insights into the low pH adaptation of a unique carboxylesterase from Ferroplasma: altering the pH optima of two carboxylesterases (2014), J. Biol. Chem., 289, 24499-24510.
Organisms: Ferroplasma acidiphilum, Saccharolobus shibatae, Saccharolobus shibatae DSM 5389
Protein: est (Q2PCE5) [Ferroplasma acidiphilum]; SshEstI (Q5NU42) [Saccharolobus shibatae, Saccharolobus shibatae DSM 5389]
Substrates and products: 4-nitrophenyl acetate + H2O -> 4-nitrophenol + acetate [Ferroplasma acidiphilum]; 4-nitrophenyl butyrate + H2O -> 4-nitrophenol + butyrate [Saccharolobus shibatae, Ferroplasma acidiphilum, Saccharolobus shibatae DSM 5389]; 4-nitrophenyl hexanoate + H2O -> 4-nitrophenol + hexanoate [Ferroplasma acidiphilum]; 4-nitrophenyl propionate + H2O -> 4-nitrophenol + propionate [Ferroplasma acidiphilum]
Metals and ions: the enzyme does not bind iron atoms [Ferroplasma acidiphilum]
KM: 0.05 mM for 4-nitrophenyl butyrate (pH 6.0, 35°C, mutant enzyme A241N/Q249P/G250E/F276S) [Saccharolobus shibatae]; 0.13 mM for 4-nitrophenyl hexanoate (pH 6.0, 35°C, mutant enzyme N248A/P256Q/E257G/S283F) [Ferroplasma acidiphilum]; 0.13 mM for 4-nitrophenyl butyrate (pH 6.0, 35°C, wild-type enzyme) [Saccharolobus shibatae]; 0.13 mM for 4-nitrophenyl hexanoate (pH 6.0, 35°C, wild-type enzyme) [Ferroplasma acidiphilum]; 0.18 mM for 4-nitrophenyl butyrate (pH 6.0, 35°C, mutant enzyme Q249P/G250E) [Saccharolobus shibatae]; 0.32 mM for 4-nitrophenyl butyrate (pH 6.0, 35°C, wild-type enzyme) [Ferroplasma acidiphilum]; 0.37 mM for 4-nitrophenyl propionate (pH 6.0, 35°C, wild-type enzyme) [Ferroplasma acidiphilum]; 0.48 mM for 4-nitrophenyl butyrate (pH 6.0, 35°C, mutant enzyme N248A/P256Q/E257G/S283F) [Ferroplasma acidiphilum]; 0.7 mM for 4-nitrophenyl propionate (pH 6.0, 35°C, mutant enzyme N248A/P256Q/E257G/S283F) [Ferroplasma acidiphilum]; 0.73 mM for 4-nitrophenyl acetate (pH 6.0, 35°C, wild-type enzyme) [Ferroplasma acidiphilum]; 1.2 mM for 4-nitrophenyl acetate (pH 6.0, 35°C, mutant enzyme N248A/P256Q/E257G/S283F) [Ferroplasma acidiphilum]
kcat: 2-8 s-1 for 4-nitrophenyl propionate (pH 6.0, 35°C, wild-type enzyme) [Ferroplasma acidiphilum]; 6 s-1 for 4-nitrophenyl butyrate (pH 6.0, 35°C, mutant enzyme A241N/Q249P/G250E/F276S) [Saccharolobus shibatae]; 11 s-1 for 4-nitrophenyl hexanoate (pH 6.0, 35°C, wild-type enzyme) [Ferroplasma acidiphilum]; 13 s-1 for 4-nitrophenyl acetate (pH 6.0, 35°C, wild-type enzyme) [Ferroplasma acidiphilum]; 31 s-1 for 4-nitrophenyl acetate (pH 6.0, 35°C, mutant enzyme N248A/P256Q/E257G/S283F) [Ferroplasma acidiphilum]; 56 s-1 for 4-nitrophenyl butyrate (pH 6.0, 35°C, wild-type enzyme) [Ferroplasma acidiphilum]; 59 s-1 for 4-nitrophenyl propionate (pH 6.0, 35°C, mutant enzyme N248A/P256Q/E257G/S283F) [Ferroplasma acidiphilum]; 101 s-1 for 4-nitrophenyl butyrate (pH 6.0, 35°C, mutant enzyme N248A/P256Q/E257G/S283F) [Ferroplasma acidiphilum]; 159 s-1 for 4-nitrophenyl hexanoate (pH 6.0, 35°C, mutant enzyme N248A/P256Q/E257G/S283F) [Ferroplasma acidiphilum]; 859 s-1 for 4-nitrophenyl butyrate (pH 6.0, 35°C, wild-type enzyme) [Saccharolobus shibatae]; 872 s-1 for 4-nitrophenyl butyrate (pH 6.0, 35°C, mutant enzyme Q249P/G250E) [Saccharolobus shibatae]
kcat/KM: 17.8 mM-1 s-1 for 4-nitrophenyl acetate (pH 6.0, 35°C, wild-type enzyme) [Ferroplasma acidiphilum]; 25.8 mM-1 s-1 for 4-nitrophenyl acetate (pH 6.0, 35°C, mutant enzyme N248A/P256Q/E257G/S283F) [Ferroplasma acidiphilum]; 74.4 mM-1 s-1 for 4-nitrophenyl propionate (pH 6.0, 35°C, wild-type enzyme) [Ferroplasma acidiphilum]; 79.5 mM-1 s-1 for 4-nitrophenyl hexanoate (pH 6.0, 35°C, wild-type enzyme) [Ferroplasma acidiphilum]; 84.6 mM-1 s-1 for 4-nitrophenyl propionate (pH 6.0, 35°C, mutant enzyme N248A/P256Q/E257G/S283F) [Ferroplasma acidiphilum]; 119 mM-1 s-1 for 4-nitrophenyl butyrate (pH 6.0, 35°C, mutant enzyme A241N/Q249P/G250E/F276S) [Saccharolobus shibatae]; 173 mM-1 s-1 for 4-nitrophenyl butyrate (pH 6.0, 35°C, wild-type enzyme) [Ferroplasma acidiphilum]; 211 mM-1 s-1 for 4-nitrophenyl butyrate (pH 6.0, 35°C, mutant enzyme N248A/P256Q/E257G/S283F) [Ferroplasma acidiphilum]; 1275 mM-1 s-1 for 4-nitrophenyl hexanoate (pH 6.0, 35°C, mutant enzyme N248A/P256Q/E257G/S283F) [Ferroplasma acidiphilum]; 4807 mM-1 s-1 for 4-nitrophenyl butyrate (pH 6.0, 35°C, mutant enzyme Q249P/G250E) [Saccharolobus shibatae]; 6850 mM-1 s-1 for 4-nitrophenyl butyrate (pH 6.0, 35°C, wild-type enzyme) [Saccharolobus shibatae]
Variants: A241N/Q249P/G250E/F276S (kcat and kcat/Km values for 4-nitrophenyl butyrate hydrolysis are significantly lower than the values of the wild-type enzyme. The mutant shows activations by heat treatment at either 40°C or 50°C) [Saccharolobus shibatae]; N248A/P256Q/E257G/S283F (kcat and kcat/Km values for 4-nitrophenyl butyrate hydrolysis are significantly higher than the values of the wild-type enzyme. The pH-activity profile of the mutant for the hydrolysis of 4-nitrophenyl butyrate is distinct from that of the wild-type enzyme. The optimum pH for activity of the mutant (pH 8.0) is higher than that of the wild-type enzyme (pH 5.0)) [Ferroplasma acidiphilum]; Q249P/G250E (kcat and kcat/Km values for 4-nitrophenyl butyrate hydrolysis are similar to the wild-type values and significantly higher than the values of the A241N/Q249P/G250E/F276S mutant enzyme) [Saccharolobus shibatae]
pH optimum: 5 (hydrolysis of 4-nitrophenol butyrate, wild-type enzyme) [Ferroplasma acidiphilum]; 6 (assay at) [Ferroplasma acidiphilum]; 8 [Saccharolobus shibatae]; 8 (hydrolysis of 4-nitrophenol butyrate, mutant enzyme N248A/P256Q/E257G/S283F) [Ferroplasma acidiphilum]
pH range: 3-8 (pH 3.0: about 60% of maximal activity, pH 8.0: about 60% of maximal activity, hydrolysis of 4-nitrophenol butyrate, wild-type enzyme) [Ferroplasma acidiphilum]
Temperature optimum: 35 °C (assay at) [Ferroplasma acidiphilum]; 50 °C (hydrolysis of 4-nitrophenol butyrate, wild-type enzyme and mutant enzyme exceeded 120 min) [Ferroplasma acidiphilum]
Temperature range: 20-55 °C (20°C: about 40% of maximal activity, 55°C: about 55% of maximal activity, hydrolysis of 4-nitrophenol butyrate, wild-type enzyme) [Ferroplasma acidiphilum]
Thermal stability: 50 °C (the enzyme is inactivated at 50°C in biphasic kinetics where the t1/2 value of the fast phase of inactivation is less than 1 min. The half-life of mutant enzyme N248A/P256Q/E257G/S283F exceeds 120 min) [Ferroplasma acidiphilum]; 60 °C (half-life of mutant enzyme A241N/Q249P/G250E/F276S is 30 min) [Saccharolobus shibatae]; 90 °C (half-life of wild-type enzyme is greater than 60 min) [Saccharolobus shibatae]
Crystal structure: protein crystals are obtained at 20°C by vapor diffusion, crystal structure is determined at 1.5 A resolution [Ferroplasma acidiphilum]; protein crystals of wild-type enzyme and mutant enzyme Q249P/G250E are obtained at 20°C by vapor diffusion, crystal structure is determined at 1.5 A resolution [Saccharolobus shibatae]
Cloning: expression in Escherichia coli [Saccharolobus shibatae, Ferroplasma acidiphilum]
Names used: EStFa [Ferroplasma acidiphilum]; SshEstI [Saccharolobus shibatae]